LPS lipid A biosynthesis in Escherichia coli O139:H28 (strain E24377A / ETEC)

Class: Bacterial outer membrane biogenesis

Member: Bifunctional protein GlmU, gene glmU (EcE24377A_4245), UniProt A7ZTU1, EC 2.7.7.23, 2.3.1.157
  alpha-D-glucosamine 1-phosphate + acetyl-CoA = N-acetyl-alpha-D-glucosamine 1-phosphate + CoA + H(+) [RHEA:13725]
  N-acetyl-alpha-D-glucosamine 1-phosphate + UTP + H(+) = UDP-N-acetyl-alpha-D-glucosamine + diphosphate [RHEA:13509]
  Cofactors: Mg(2+)
  Location: Cytoplasm
  Function: Catalyzes the last two sequential reactions in the de novo biosynthetic pathway for UDP-N-acetylglucosamine (UDP-GlcNAc). The C-terminal domain catalyzes the transfer of acetyl group from acetyl coenzyme A to glucosamine-1-phosphate (GlcN-1-P) to produce N-acetylglucosamine-1-phosphate (GlcNAc-1-P), which is converted into UDP-GlcNAc by the transfer of uridine 5-monophosphate (from uridine 5-triphosphate), a reaction catalyzed by the N-terminal domain.
  Evidence for the pathway: by sequence model
